Signaling in Macrophage Activation (SBML model, repository sybila/biodivine-boolean-models) (part 1 of 4)

Publication: PMID 18433497

BACKGROUND: The complex yet flexible cellular response to pathogens is orchestrated by the interaction of multiple signalling and metabolic pathways. The molecular regulation of this response has been studied in great detail but comprehensive and unambiguous diagrams describing these events are generally unavailable. Four key signalling cascades triggered early-on in the innate immune response are the toll-like receptor, interferon, NF-kappaB and apoptotic pathways, which co-operate to defend cells against a given pathogen. However, these pathways are commonly viewed as separate entities rather than an integrated network of molecular interactions. RESULTS: Here we describe the construction of a logically represented pathway diagram which attempts to integrate these four pathways central to innate immunity using a modified version of the Edinburgh Pathway Notation. The pathway map is available in a number of electronic formats and editing is supported by yEd graph editor software. CONCLUSION: The map presents a powerful visual aid for interpreting the available pathway interaction knowledge and underscores the valuable contribution well constructed pathway diagrams make to communicating large amounts of molecular interaction data. Furthermore, we discuss issues with the limitations and scalability of pathways presented in this fashion, explore options for automated layout of large pathway networks and demonstrate how such maps can aid the interpretation of functional studies.

Compartments: extracellular; cytosol

Species
- TNFSF10 [extracellular]: symbol S_9; fixed
- CASP7_Activator [extracellular]: symbol S_43; fixed
- IFNB1 [extracellular]: symbol S_46; fixed. Uniprot ID: P01574
- Virus [extracellular]: symbol S_80; fixed
- Mitochondrial_Activator [extracellular]: symbol S_107; fixed
- CASP3_Activator [extracellular]: symbol S_133; fixed
- CD40LG [extracellular]: symbol S_141; fixed
- IRF1_IRF1_Activator [extracellular]: symbol S_145; fixed
- ILIB [extracellular]: symbol S_151; fixed
- IFNG [extracellular]: symbol S_155; fixed. Interferon, gamma [Homo sapiens(human)] UniProt Accession ID: P01579 Gene
- IRF2_Activator [extracellular]: symbol S_170; fixed
- TNF [extracellular]: symbol S_178; fixed. tumor necrosis factor (TNF superfamily, member 2) UniProt Accession ID: P01375
- IFNA [extracellular]: symbol S_199; fixed. Uniprot ID: P01562 Uniprot ID: P01563 Uniprot ID: P32881 Uniprot ID:&
- TNFSF13B [extracellular]: symbol S_215; fixed
- External_Activator [extracellular]: symbol S_232; fixed
- Bacteria [extracellular]: symbol S_237; fixed
- CASP6_Activator [extracellular]: symbol S_257; fixed
- FASLG [extracellular]: symbol S_277; fixed. Fas ligand (TNF superfamily, member 6) UniProt Accession ID: P48023
- RELA_NFKB1_Activator [extracellular]: symbol S_278; fixed
- Inactive_DNA_Repair [cytosol]: symbol S_1; initial 0; levels 0-1
- TNF_TNFRSF1A_FADD_TRADD [cytosol]: symbol S_2; initial 0; levels 0-1
- TNF_TNFRSF1B [cytosol]: symbol S_3; initial 0; levels 0-1
- PRKRA [cytosol]: symbol S_4; initial 0; levels 0-1. Uniprot ID: O75569
- TLR4_TICAM1_TICAM2 [cytosol]: symbol S_5; initial 0; levels 0-1. Uniprot ID: O00206 Uniprot ID: Q8IUC6 Uniprot ID: Q86XR7
- DIABLOcytoplasm [cytosol]: symbol S_6; initial 0; levels 0-1. Uniprot ID: Q9NR28
- TLR3_TICAM1_TICAM2_RIPK1_RIPK3 [cytosol]: symbol S_7; initial 0; levels 0-1. Uniprot ID: O15455 Uniprot ID: Q8IUC6 Uniprot ID: Q86XR7 Uniprot ID: Q13546 Uniprot ID: Q9Y572
- CASP3nucleus [cytosol]: symbol S_8; initial 0; levels 0-1
- CFLAR [cytosol]: symbol S_10; initial 0; levels 0-1. Uniprot iD: O15519
- TP53cytoplasm [cytosol]: symbol S_11; initial 0; levels 0-1. Uniprot ID: P04637
- ProCASP10 [cytosol]: symbol S_12; initial 0; levels 0-1
- APAF1 [cytosol]: symbol S_13; initial 0; levels 0-1. Apoptotic peptidase activating factor 1 [Homo sapiens(human)] Uniprot ID: O14727
- TBK1 [cytosol]: symbol S_14; initial 0; levels 0-1. Uniprot ID: Q9UHD2
- TNFSF13B_TNFRSF17_TRAF5 [cytosol]: symbol S_15; initial 0; levels 0-1. Uniprot ID: Q9Y275 Uniprot ID: Q02223 Uniprot ID: O00463
- RELAp65_NFKB1p50cytoplasm [cytosol]: symbol S_16; initial 0; levels 0-1
- TNFSF13B_TNFRSF17 [cytosol]: symbol S_17; initial 0; levels 0-1. Uniprot ID: Q9Y275 Uniprot ID: Q02223
- TLR7_TLR7 [cytosol]: symbol S_18; initial 0; levels 0-1. Uniprot ID: Q9NYK1
- RPS6KA5 [cytosol]: symbol S_19; initial 0; levels 0-1. Uniport ID: O75582
- IRF3_IRF3nucleus [cytosol]: symbol S_20; initial 0; levels 0-1. Uniprot ID: Q14653
- BBC3gene [cytosol]: symbol S_21; initial 0; levels 0-1. Uniprot ID: Q9BXH1
- TRAF2gene [cytosol]: symbol S_22; initial 0; levels 0-1. Uniport ID: Q12933
- FASLG_FAS_FADD_FAF1_DAXX_CFLAR [cytosol]: symbol S_23; initial 0; levels 0-1. Uniprot ID: P48023 Uniprot ID: P25445 Uniprot ID: Q13158 Uniprot ID: Q9UNN5 Uniprot ID: Q9UER7 Uniprot ID: O15519
- IRF1gene [cytosol]: symbol S_24; initial 0; levels 0-1. Uniprot ID: P10914
- NFKB2p52_NFKB2p52cytoplasm [cytosol]: symbol S_25; initial 0; levels 0-1. Uniprot ID: Q00653
- CD40_CD40LG_TRAF3 [cytosol]: symbol S_26; initial 0; levels 0-1. Uniprot ID: P25942 Uniprot ID: P29965 Uniprot ID: Q13114
- BAD [cytosol]: symbol S_27; initial 0; levels 0-1. Bcl2 antagonist of cell death Uniprot ID: Q92934 Gene Name: BAD Gene ID: 572
- CXCL10gene [cytosol]: symbol S_28; initial 0; levels 0-1. Uniprot ID: P02778
- FASgene [cytosol]: symbol S_29; initial 0; levels 0-1. Uniprot ID: P25445
- TNFRSF1B [cytosol]: symbol S_30; initial 0; levels 0-1. Uniprot ID: P20333
- IFIT2gene [cytosol]: symbol S_31; initial 0; levels 0-1. Uniprot ID: P09913
- TLR9 [cytosol]: symbol S_32; initial 0; levels 0-1. Uniprot ID: Q9NR96
- IRF2gene [cytosol]: symbol S_33; initial 0; levels 0-1. Uniprot ID: P14316
- TNF_TNFRSF1B_TRAF2 [cytosol]: symbol S_34; initial 0; levels 0-1
- TLR3_TLR3 [cytosol]: symbol S_35; initial 0; levels 0-1. Uniprot ID: O15455
- ISGF3nucleus [cytosol]: symbol S_36; initial 0; levels 0-1. Uniport ID: Q00978
- APAF1_CYCS [cytosol]: symbol S_37; initial 0; levels 0-1. Uniprot ID: O14727 Uniprot ID: P99999
- NFKB2p52_NFKB2p52nucleus [cytosol]: symbol S_38; initial 0; levels 0-1. Uniprot ID: Q00653
- BIRC2 [cytosol]: symbol S_39; initial 0; levels 0-1. Uniprot ID: Q13490
- IRF3_IRF7nucleus [cytosol]: symbol S_40; initial 0; levels 0-1. Uniprot ID: Q14653 Uniprot ID: Q92985
- STAT1 [cytosol]: symbol S_41; initial 0; levels 0-1. Signal transducer and activator of transcription 1 Uniport ID: P42224 Gene Name: STAT1
- TLR6 [cytosol]: symbol S_42; initial 0; levels 0-1. Uniprot ID: Q9Y2C9
- APAF1gene [cytosol]: symbol S_44; initial 0; levels 0-1
- TLR7_MYD88_TRAF6_IRF5 [cytosol]: symbol S_45; initial 0; levels 0-1. Uniprot ID: Q9NYK1 Uniprot ID: Q99836 Uniprot ID: Q9Y4K3
- IFNAR1 [cytosol]: symbol S_47; initial 0; levels 0-1. Uniprot ID: P17181
- TLR5_MYD88_IRAK1_IRAK4_TRAF6 [cytosol]: symbol S_48; initial 0; levels 0-1. Uniprot ID: O60602 Uniprot ID: Q99836 Uniprot ID: O43187 Uniprot ID: P51617 Uniprot ID: Q9NWZ3 Uniprot ID: Q9Y4K3
- PKC [cytosol]: symbol S_49; initial 0; levels 0-1. The protein kinase c family consists of 15 isozymes in humans [49]. Protein Kinase C alpha Uniprot ID: P17252 Gene Name: PRKCA Gene ID:5578
- IRAK4 [cytosol]: symbol S_50; initial 0; levels 0-1. Interleukin-1 receptor-associated kinase 4 [Homo sapiens (human)] Uniprot ID: Q9NWZ3
- TLR3 [cytosol]: symbol S_51; initial 0; levels 0-1. Uniprot ID: O15455
- Ub [cytosol]: symbol S_52; initial 0; levels 0-1. Uniprot ID: Q92890
- TLR5 [cytosol]: symbol S_53; initial 0; levels 0-1. Uniport ID: O60602
- IRF8 [cytosol]: symbol S_54; initial 0; levels 0-1. Uniprot ID: Q02556
- ENDOGcytoplasm [cytosol]: symbol S_55; initial 0; levels 0-1. Uniprot ID: Q14249
- TP53nucleus [cytosol]: symbol S_56; initial 0; levels 0-1. Uniprot ID: P04637
- TLR7_MYD88_IRAK1_IRAK4_TRAF6 [cytosol]: symbol S_57; initial 0; levels 0-1. Uniprot ID: Q9NYK1 Uniprot ID: Q99836 Uniprot ID: P51617 Uniprot ID: Q9NWZ3 Uniprot ID: Q9Y4K3
- TLR3_TICAM1_TICAM2 [cytosol]: symbol S_58; initial 0; levels 0-1. Uniprot ID: O15455 Uniprot ID: Q8IUC6 Uniprot ID: Q86XR7
- Inactivation_of_Protein_Synthesis [cytosol]: symbol S_59; initial 0; levels 0-1
- TLR9_MYD88_TRAF6 [cytosol]: symbol S_60; initial 0; levels 0-1
- Proteasome [cytosol]: symbol S_61; initial 0; levels 0-1
- Apoptosis [cytosol]: symbol S_62; initial 0; levels 0-1. Represents the cell event: apoptosis [1, 2].
- IFNGR2 [cytosol]: symbol S_63; initial 0; levels 0-1
- TLR2_TLR6_TOLLIP_MYD88_IRAK1_IRAK4_TRAF6 [cytosol]: symbol S_64; initial 0; levels 0-1. Uniprot ID: O60603 Uniprot ID: Q9Y2C9 Uniprot ID: Q9H0E2
- STAT1_STAT2 [cytosol]: symbol S_65; initial 0; levels 0-1. Uniprot ID: P42224 Uniprot ID: P52630
- ICAM1gene [cytosol]: symbol S_66; initial 0; levels 0-1. Uniprot ID: P05362
- BAK1gene [cytosol]: symbol S_67; initial 0; levels 0-1. Uniprot ID: Q16611
- ILIB_IL1R1 [cytosol]: symbol S_68; initial 0; levels 0-1
- TNFRSF10B [cytosol]: symbol S_69; initial 0; levels 0-1. Uniport ID: O14763
- TNFSF10_TNFRSF10A [cytosol]: symbol S_70; initial 0; levels 0-1
- IRAK1 [cytosol]: symbol S_71; initial 0; levels 0-1. Uniprot ID: P51617
- BIRC3gene [cytosol]: symbol S_72; initial 0; levels 0-1. Uniprot ID: Q13489
- IFNAR2 [cytosol]: symbol S_73; initial 0; levels 0-1. Uniprot ID: P48551
- BAK1 [cytosol]: symbol S_74; initial 0; levels 0-1. Uniprot ID: Q16611
- TNFSF10_TNFSF10B [cytosol]: symbol S_75; initial 0; levels 0-1
- TYK2 [cytosol]: symbol S_76; initial 0; levels 0-1. Uniprot ID: P29597
- IL12Bgene [cytosol]: symbol S_77; initial 0; levels 0-1. Uniprot ID: P29460
- TNF_IKBKG_Complex [cytosol]: symbol S_78; initial 0; levels 0-1
- ProCASP3 [cytosol]: symbol S_79; initial 0; levels 0-1
- IFNB1gene [cytosol]: symbol S_81; initial 0; levels 0-1. Uniprot ID: P01574
- IFR5gene [cytosol]: symbol S_82; initial 0; levels 0-1
- IRF5_IRF7nucleus [cytosol]: symbol S_83; initial 0; levels 0-1. Uniprot ID: Q13568 Uniprot ID: Q92985
- TOLLIP [cytosol]: symbol S_84; initial 0; levels 0-1. Toll interacting protein [Homo sapiens(human)] Uniprot ID: Q9H0E2 Gene Name:&n
- TNFSF10_TNFSF10B_FADD [cytosol]: symbol S_85; initial 0; levels 0-1
- CASP8 [cytosol]: symbol S_86; initial 0; levels 0-1. Caspase 8, apoptosis-related cysteine peptidase [Homo sapiens
- BAG4_TNFRSF1A [cytosol]: symbol S_87; initial 0; levels 0-1. Uniprot ID: O95429 Uniprot ID: P19438
- RIPK1 [cytosol]: symbol S_88; initial 0; levels 0-1. Uniport ID: Q13546
- RELB [cytosol]: symbol S_89; initial 0; levels 0-1. Uniport ID: Q01201
- CASP6nucleus [cytosol]: symbol S_90; initial 0; levels 0-1
- TRAF2cytoplasm [cytosol]: symbol S_91; initial 0; levels 0-1. Uniport ID: Q12933
- TNF_BAG4_TNFRSF1A [cytosol]: symbol S_92; initial 0; levels 0-1
- TLR4 [cytosol]: symbol S_93; initial 0; levels 0-1. Uniprot ID: O00206
- IL15gene [cytosol]: symbol S_94; initial 0; levels 0-1. Uniprot ID: P40933
- ENDOGmitochondria [cytosol]: symbol S_95; initial 0; levels 0-1. Uniprot ID: Q14249
- CXCL9gene [cytosol]: symbol S_96; initial 0; levels 0-1. Uniprot ID: Q07325
- Apoptosome [cytosol]: symbol S_97; initial 0; levels 0-1. Represents the apoptosome, an multimeric protein complex that mediates the activation of apoptosis [1,2].
- STAT2 [cytosol]: symbol S_98; initial 0; levels 0-1. Uniport ID: P52630
- PSMB9gene [cytosol]: symbol S_99; initial 0; levels 0-1. Uniprot ID: P28065
- NFKB2p52_RELBcytoplasm [cytosol]: symbol S_100; initial 0; levels 0-1. Uniprot ID: Q00653 Uniprot ID: Q01201
- IRF3 [cytosol]: symbol S_101; initial 0; levels 0-1. Unprot ID: Q14653
- G1P2gene [cytosol]: symbol S_102; initial 0; levels 0-1. Uniprot ID: P05161
- tBID [cytosol]: symbol S_103; initial 0; levels 0-1
- TICAM1 [cytosol]: symbol S_104; initial 0; levels 0-1. Uniprot ID: Q8IUC6
- TNFSF10gene [cytosol]: symbol S_105; initial 0; levels 0-1. Uniprot ID: P50591
- CIITAgene [cytosol]: symbol S_106; initial 0; levels 0-1. Uniprot ID: P33076
- EIF2AK2gene [cytosol]: symbol S_108; initial 0; levels 0-1. Uniprot ID: P19525
- CREBBP [cytosol]: symbol S_109; initial 0; levels 0-1. Uniprot ID: Q92793
- SOCS1 [cytosol]: symbol S_110; initial 0; levels 0-1. Suppressor of cytokine signaling 1 Uniprot ID: O15524 Gene Name: SOCS1
- IKBKB [cytosol]: symbol S_111; initial 0; levels 0-1. Uniprot ID: O14920
- IKBKG [cytosol]: symbol S_112; initial 0; levels 0-1. Uniprot ID: Q9Y6K9
- JAK2 [cytosol]: symbol S_113; initial 0; levels 0-1. Uniport ID: O60674
- TRAF5 [cytosol]: symbol S_114; initial 0; levels 0-1. Uniprot ID: O00463
- IRF1_IRF1nucleus [cytosol]: symbol S_115; initial 0; levels 0-1. Uniprot ID: P10914
- TRAF6 [cytosol]: symbol S_116; initial 0; levels 0-1. TNF receptor-associated factor 6, E3 ubiquitin protein ligase [Homo sapiens (human)] Uniport ID: Q9Y4K3
- IRF4 [cytosol]: symbol S_117; initial 0; levels 0-1. Uniprot ID: Q15306
- RELA_p65 [cytosol]: symbol S_118; initial 0; levels 0-1
- Fragmented_DNAnucleus [cytosol]: symbol S_119; initial 0; levels 0-1